# yckE

Organism: Bacillus subtilis 168
Source: DBTBS 4.1

Genes
Genes Synonyms Direction Genome position Function COG ID
yckE
+ 369818..371251

 

Operon evidence: Northern blotting (1.5 kb transcript)
Reference: BSORF
Comments: The Northern blotting experiments listed in BSORF also show a longer 2.4 kb transcript.

Promoters

No Data

Terminator

Terminator sequence Absolute position Position from stop codon Free energy [kcal/mol] Downstream of
AAGAGTCCCTGAGAGTTATTCTCTCAGGGGTTTTTCATTACACAG
     >>>>>>>>>>     <<<<<<<<<<
371697..371721
446..470
-18.3
yckE
